Ecto-NOX disulfide-thiol exchanger 1 (gene ENOX1, UniProt Q8TC92, HMDBP08246, locus 13q14.11); also called Candidate growth-related and time keeping constitutive hydroquinone [NADH] oxidase, Cell proliferation-inducing gene 38 protein, Constitutive Ecto-NOX, Hydroquinone [NADH] oxidase, Protein disulfide-thiol oxidoreductase, cCNOX, cNOX

Organism: Homo sapiens
EC: 1.-.-.-
Location: Cell membrane; Secreted; extracellular space
General function: Involved in nucleotide binding
Specific function: Probably acts as a terminal oxidase of plasma electron transport from cytosolic NAD(P)H via hydroquinones to acceptors at the cell surface. Hydroquinone oxidase activity alternates with a protein disulfide-thiol interchange/oxidoreductase activity which may control physical membrane displacements associated with vesicle budding or cell enlargement. The activities oscillate with a period length of 24 minutes and play a role in control of the ultradian cellular biological clock
Domains: RRM_1 (PF00076)

Associated metabolites:
Copper; NAD

Gene Ontology:
Function: binding; nucleotide binding; nucleic acid binding

References:
PMID 14702039, PMID 15489334, PMID 15057823, PMID 11360993, PMID 12565167, PMID 17027975